MNXR151671: Cytochrome-c oxidase (2 protons translocated) periplasm

Reaction: 4 PMF [side 1] + 4 Ferrocytochrome C [side 1] + 4 H(+) [side 1] + O2 [side 1] = 4 PMF [side 2] + 4 Ferricytochrome c [side 1] + 2 H2O [side 1]
Mass and charge balanced. Transport between compartments.
EC numbers: 1.9.3.1 (Transferred entry: 7.1.1.9)

The same reaction in each source database:
- BiGG CYOO2pp (Cytochrome-c oxidase (2 protons translocated) periplasm): H2O H2O [cytosol] + 2 H+ [periplasm] + 2 Ferricytochrome c [cytosol] = 4 H+ [cytosol] + 0.5 O2 O2 [cytosol] + 2 Ferrocytochrome C [cytosol]
- BiGG CYOOm2 (Cytochromecoxidase,mitochondrialComplexIV): 4 H+ [cytosol] + 2 H2O H2O [mitochondrion] + 4 Ferricytochrome c [mitochondrion] = 8 H+ [mitochondrion] + O2 O2 [mitochondrion] + 4 Ferrocytochrome C [mitochondrion]
- BiGG CYOOm2_cho (Cytochrome c oxidase, mitochondrial Complex IV): 2 H2O H2O [mitochondrion] + 4 Ferricytochrome c [mitochondrion] + 4 H+ [im] = 8 H+ [mitochondrion] + O2 O2 [mitochondrion] + 4 Ferrocytochrome C [mitochondrion]
- BiGG CYOOm2i: 2 H2O H2O [mitochondrion] + 4 Ferricytochrome c [mitochondrion] + 4 H+ [i] = 8 H+ [mitochondrion] + O2 O2 [mitochondrion] + 4 Ferrocytochrome C [mitochondrion]
